IMP biosynthesis via salvage pathway in Mycoplasmoides genitalium (strain ATCC 33530 / DSM 19775 / NCTC 10195 / G37) (Mycoplasma genitalium)

Class: Purine metabolism

Sub-pathway: IMP from hypoxanthine
Step 1 of 1: Hypoxanthine-guanine phosphoribosyltransferase, gene hpt (MG458), UniProt P47696, EC 2.4.2.8
  hypoxanthine + 5-phospho-alpha-D-ribose 1-diphosphate => IMP + diphosphate [RHEA:17973]
  guanine + 5-phospho-alpha-D-ribose 1-diphosphate => GMP + diphosphate [RHEA:25424]
  Cofactors: Mg(2+)
  Location: Cytoplasm
  Function: Purine salvage pathway enzyme that catalyzes the transfer of the ribosyl-5-phosphate group from 5-phospho-alpha-D-ribose 1-diphosphate (PRPP) to the N9 position of the 6-oxopurines hypoxanthine and guanine to form the corresponding ribonucleotides IMP (inosine 5'-monophosphate) and GMP (guanosine 5'-monophosphate), with the release of PPi.
  Evidence for the pathway: by similarity
